3-Hydroxy-9,10-secoandrosta-1,3,5(10)-triene-9,17-dione (cpd21183) in ModelSEED biochemistry

formula C19H24O3, charge 0, mass 300.0; SMILES Cc1ccc(O)cc1CC[C@@H]1C(=O)CC[C@]2(C)C(=O)CC[C@@H]12; InChIKey ZWXONJFCJAGEBA-BXWFABGCSA-N

Synonyms: 3-HSA; Secophenol

KEGG C19944; MetaCyc CPD-13708

Formed in:
- 9alpha-Hydroxyandrosta-1,4-diene-3,17-dione <=> 3-Hydroxy-9,10-secoandrosta-1,3,5(10)-triene-9,17-dione (rxn16723)
Consumed in:
- O2 + FMNH2 + 3-Hydroxy-9,10-secoandrosta-1,3,5(10)-triene-9,17-dione => H2O + FMN + 3,4-Dihydroxy-9,10-secoandrosta-1,3,5(10)-triene-9,17-dione (rxn16660, EC 1.14.14.12)